Source: MetaCyc pathway diagram

Processes:
1. UDP-N-acetyl-α-D-glucosamine + a [glycoprotein]-(L-serine/L-threonine) => an N-acetyl-β-D-glucosaminyl-[glycoprotein] + H+ + UDP
   catalysed by: UDP-N-acetylglucosamine--peptide N-acetylglucosaminyltransferase (UDP-N-acetylglucosamine--peptide N-acetylglucosaminyltransferase 110 kDa subunit, UDP-N-acetylglucosamine--peptide N-acetylglucosaminyltransferase 70 kDa subunit)
2. H2O + an N-acetyl-β-D-glucosaminyl-[glycoprotein] => N-acetyl-α-D-glucosamine + a [glycoprotein]-(L-serine/L-threonine)
   catalysed by: HAT

This is the pathway protein O-[N-acetyl]-glucosylation

Identifier: PWY-7437
